ULBP1-KLRK1-HCST complex 1

Organism: Homo sapiens

Subunits
Hematopoietic cell signal transducer (HCST, UniProt Q9UBK5). Transmembrane adapter protein which associates with NKG2D to form an activation receptor NKG2D-HCST in lymphoid and myeloid cells; this receptor plays a major role in triggering cytotoxicity against target cells expressing cell surface ligands such as MHC class I chain-related MICA and MICB, and UL16-binding proteins (ULBPs); these ligands are up-regulated by stress conditions and pathological state such as viral infection and tumor transformation. Functions as docking site for PI3-kinase PIK3R1 and GRB2. Interaction of ULBPs with NKG2D-DAP10 triggers calcium mobilization and activation of the PIK3R1, MAP2K/ERK, and JAK2/STAT5 signaling pathways. Both PIK3R1 and GRB2 are required for full NKG2D-HCST-mediated activation and ultimate killing of target cells. In NK cells, NKG2D-HCST signaling directly induces cytotoxicity and enhances cytokine production initiated via DAP12/TYROBP-associated receptors. In T cells, it provides primarily costimulation for TCR-induced signals. NKG2D-HCST receptor plays a role in immune surveillance against tumors and is required for cytolysis of tumors cells; indeed, melanoma cells that do not express NKG2D ligands escape from immune surveillance mediated by NK cells
NKG2-D type II integral membrane protein (KLRK1, UniProt P26718). Function as an activating and costimulatory receptor involved in immunosurveillance upon binding to various cellular stress-inducible ligands displayed at the surface of autologous tumor cells and virus-infected cells. Provides both stimulatory and costimulatory innate immune responses on activated killer (NK) cells, leading to cytotoxic activity. Acts as a costimulatory receptor for T-cell receptor (TCR) in CD8(+) T-cell-mediated adaptive immune responses by amplifying T-cell activation. Stimulates perforin-mediated elimination of ligand-expressing tumor cells. Signaling involves calcium influx, culminating in the expression of TNF-alpha. Participates in NK cell-mediated bone marrow graft rejection. May play a regulatory role in differentiation and survival of NK cells. Binds to ligands belonging to various subfamilies of MHC class I-related glycoproteins including MICA, MICB, RAET1E, RAET1G, ULBP1, ULBP2, ULBP3 (ULBP2>ULBP1>ULBP3) and ULBP4.
NKG2D ligand 1 (ULBP1, UniProt Q9BZM6). Ligand for the NKG2D receptor, together with at least ULBP2 and ULBP3. ULBPs activate multiple signaling pathways in primary NK cells, resulting in the production of cytokines and chemokines. Binding of ULBPs ligands to NKG2D induces calcium mobilization and activation of the JAK2, STAT5, ERK and PI3K kinase/Akt signal transduction pathway. In CMV infected cells, interacts with soluble CMV glycoprotein UL16. The interaction with UL16 blocked the interaction with the NKG2D receptor, providing a mechanism by which CMV infected cells might escape the immune system. UL16 also causes ULBP1 to be retained in the ER and cis- Golgi apparatus so that it does not reach the cell surface